Organism: Homo sapiens
Type: enzyme
EC: 1.6.5.5
Location: Cytoplasm
General function: Involved in zinc ion binding
Specific function: Possesses ATPase activity. Plays a part in calcium-regulated keratinocyte activation in epidermal repair mechanisms. Has no effect on cell proliferation
Domains: ADH_zinc_N (PF00107), ADH_N (PF08240)

## Associated metabolites
Propyl alcohol; 1-Butanol; Isobutanol; 1-Pentanol; 1-Hexanol; Isopropyl alcohol

## Gene Ontology
Function: oxidoreductase activity; zinc ion binding; transition metal ion binding; ion binding; catalytic activity; binding; metal ion binding; cation binding
Process: oxidation reduction; metabolic process

## References
PMID 14702039, PMID 15489334, PMID 8938427, PMID 7774926, PMID 12898150, PMID 19508442

Protein: Synaptic vesicle membrane protein VAT-1 homolog (gene VAT1, UniProt Q99536, HMDBP11009, locus 17q21)